Organism: Homo sapiens

Regulation collected from pathway and interaction resources:
1. CREB1 (Cyclic AMP-responsive element-binding protein 1) induces transcription of [this gene product] [ExTRI, NTNU.Curated; PMID 16787922]
2. GATA1 (Erythroid transcription factor) represses transcription of [this gene product] [ExTRI, NTNU.Curated, SIGNOR, TRRUST, DoRothEA confidence D; PMID 22235304]
3. Transcription factors without a cited paper, each regulates transcription of [this gene product]: STAT1 [KEGG, PAZAR, DoRothEA confidence A]

Intercellular roles and location: intracellular

Target: ZNF268
Identifier: Q14587
Protein name: Zinc finger protein 268